TLR15 cascade

Organism: Gallus gallus
Source: Reactome R-GGA-451529; GO: toll-like receptor 15 signaling pathway (GO:0035681)

Part of: Toll-like receptors (TLR) cascades
Sub-pathways:
- MyD88 cascade initiated on plasma membrane

Bioinformatics analysis of the chicken genome revealed a pathogen recognition receptor - TLR15, whose ortholog is absent in mammals [Higgs R et al 2006]. TLR15 orthologs were also found in other avian genomes - turkey, duck and zebra finch [Boyd AC et al 2012].
Chicken tlr15 gene was mapped on chromosome 3 and encodes a protein that like other TLRs consists of a cytoplasmic Toll/IL-1 receptor (TIR) region, a transmembrane domain, and an extracellular domain with multiple leucine-rich regions (LRR) [Higgs et al 2006]. However, phylogenetic analysis revealed that TLR15 does not belong to any of the TLR groups identified to date [Temperley ND et al 2008; Boyd AC et al 2012].
TLR15 mRNA was detected in a broad range of chicken tissues: spleen, thymus, ileum, colon, bursa, bone marrow, liver and cecum [Boyd AC et al 2012; Higgs R et al 2006].
Modeling of the TLR15 TIR domain revealed the presence of a conserved BB-loop structure including a conserved proline residue, known to be required for MyD88-dependent signaling in mammalian TLR family members [deZoete MR et al 2011]. This Reactome project describes TLR15-mediated induction of MyD88 pathway in chicken, however the mechanism of TLR15-mediated responses remains unclear.
Evidence (PubMed): 16495540, 18241342, 21383168, 20303182, 23066147

Steps:

Step 1. TLR15 binds to recognized ligand
TLR15 induction was observed in chicken embryonic fibroblasts following S. typhimurium infection and in chicken primary heterophils in response to Gram-positive and Gram-negative bacteria [Higgs R et al 2006; Nerren JR et al 2010]. Several known TLR ligands (B-and C-type of CpG-ODNs, PAM3CSK4 and LPS) were reported to upregulate TLR15 induction in chicken macrophage-like HD11 cells [Ciraci C et al 2010], however the other studies demonstrated that the TLR agonists have no stimulatory effect on the TLR15 activity in chicken [Nerren JR et al 2010; Boyd AC et al 2012 ]. Chicken TLR15 expressed in human embrionic kidney HEK293 cells was reported to mediate NFkB induction in response to yeast lysates derived from Candida albicans, Saccharomyces cerevisiae, and Schizosaccharomyces pombe. The TLR15-dependent stimulatory activity of yeast lysates was abrogated by heat inactivation or pre-exposure of the lysates to protease inhibitor PMSF [Boyd AC et al 2012]. The data confirm the earlier findings, that TLR15 responds to a heat- and PMSF-sensitive ligand when expressed in human HeLa 57A cell line [DeZoete MR et al 2011]. Microbe-secreted proteases are thought to activate TLR15 cascade. Upon activation the LRR ectodomain of TLR15 may undergo proteolytic cleavage mediated by microbial proteases. The cleaved protein product of ~70kDa mediates stimulation of NF-kB–dependent gene transcription. The protease-induced TLR activation was shown to be specific for TLR15 [deZoete MR et al 2011].
Reaction: 2 TLR15 [plasma membrane] + Ligand recognized by chicken TLR15 [extracellular region] => TLR15 bound to recognized ligand [plasma membrane]
Where:
  TLR15 bound to recognized ligand = complex of Ligand recognized by chicken TLR15, TLR15 homodimer
  TLR15 homodimer = complex of 2 TLR15
Evidence (PubMed): 16495540, 20929591, 21383168, 20303182, 21095203, 23066147
Leads on, in another pathway, to: Activated TLR5/TLR15 homodimer recruits MyD88 adaptor (in MyD88 cascade initiated on plasma membrane)

Members (sub-pathways included) (47): CHUK, DUSP14, DUSP16, DUSP3, DUSP4, DUSP5, DUSP8, ENSGALP00000020155, JUN, LY96, MAP2K2, MAP2K4, MAP3K7, MAP3K7IP3, MAPK10, MAPK12, MAPK13, MAPK14, MAPK3, MAPK8, MAPK9, MAPKAPK2, MAPKAPK3, MKP1, MKP3, MYD88, NFKB1, NFKBIA, RCJMB04_15c17, RCJMB04_17b10, RCJMB04_18i8, RCJMB04_25f21, RCJMB04_29d24, RCJMB04_29g15, RCJMB04_8f10, RELA, RPS27A, TIRAP, TLR1, TLR15, TLR1Lb, TLR2-1, TLR4, TLR5, TRAF6, UBA52, UBB
Salmonella enterica subsp. enterica serovar Typhimurium str. LT2 genes: fliC, fljB